Complex: PTGDR-PTGDR2 complex
Species: Homo sapiens
Database: CORUM
Description: CRTH2 and DP receptors modulate one another's signaling properties and form CRTH2/DP heteromers without altering their ligand-binding capacities. The DP receptor amplifies the CRTH2-induced Ca2+ release from intracellular stores and coincidentally forfeits its own signaling potency. Moreover, desensitization or pharmacologic blockade of the DP receptor hinders CRTH2-mediated signal transduction. However, CRTH2 internalization occurs independently of the DP receptor. In cells that express both receptors, pharmacologic blockade of Galpha(q/11) proteins abolishes the Ca2+ response to both CRTH2 and DP agonists, whereas inhibition of Galpha(i) proteins selectively attenuates the CRTH2-mediated response but not the DP signal (PMID: 21930295).
Synonyms: DP-CRTH2 complex
Functions: G protein-coupled receptor signaling pathway; calcium-mediated signaling; response to prostaglandin D
Disease: Prostaglandin (PG) D(2) is substantially involved in allergic responses and signals through the 7 transmembrane-spanning/G protein-coupled receptors, chemoattractant receptor-homologous molecule expressed on T(H)2 cells (CRTH2), and D-type prostanoid (DP) receptor (PMID: 21930295).
Cell line: HEK293 cells
Purification: coimmunoprecipitation
Reference: PMID 21930295

Subunits (2):
- PTGDR (prostaglandin D2 receptor): Prostaglandin D2 receptor
- PTGDR2 (prostaglandin D2 receptor 2): Prostaglandin D2 receptor 2
